SynGO synapse annotation of Fcho2
Organism: Rattus norvegicus
Type: Gene Ontology causal activity model
Rationale: Figure 2a, S6: Pulldowns with GST-FCHO2 in rat brain lysate identified known Clathrin Coated Pit (CCP) proteins eps15, eps15R and intersectin 1&2 as main interaction partners. Figure S4: overexpression of FCHO2 in DIV4 rat hippocampal neurons showed co-localization with clathrin at distinct neurite puncta (S4b, low resolution). Clathrin signals within neuronal cell bodies (endosomes, pericentriolar area) remained in FCHo1+2 RNAi (knockdown) neurons, but not the puncta on neurites (S4c). Furthermore, SYT1 surface expression was increased (S4d) and SYP fluorescence was decreased following induced exocytosis (S4e) upon FCHo1+2 knockdown, indicating a decrease of CME and SV recycling. Authors showed FCHO2 is involved in Clathrin-Mediated Endocytosis and is localized at Clathrin Coated Pits (CCP) in HeLa cells using high-resolution EM and live cell imaging. Next, authors showed FCHO2 interacts with known synaptic CME proteins, co-localizes with CCPs at neurites in rat brain lysate and knockdown affects SV endocytosis. Although imaging resolution is too low to pin-point localization to pre/post-synapse (or both), these results imply FCHO2 is localized at synapses and involved in CME.. Experimental description: Figure 2a: "Pull down with GST-FCHo2-μHD and rat brain lysate"

Annotated activities:
1. activity of Fcho2 [PMID 20448150]
   occurs in: synapse (part of hippocampal formation) [PMID 20448150]

Gene products: Fcho2